alanine/glutamate racemase
KEGG ortholog K29026
Symbol: aar
EC: 5.1.1.1, 5.1.1.3

[Reactions catalysed]
  L-Glutamate <=> D-Glutamate (R00260)

[Pathways]
  D-Amino acid metabolism (map00470)
  Metabolic pathways (map01100)
